MNXR206093: reaction in the MetaNetX namespace

Reaction: Morphine-3-glucuronide (MNXM741080) [side 1] = Morphine-3-glucuronide (MNXM741080) [side 2]
Mass and charge balanced. Transport between compartments.
Compounds:
- Morphine-3-glucuronide (MNXM741080; chebi:80631), C23H27NO9, charge 0, SMILES CN1CC[C@]23C4=C5O[C@H]2[C@@H](O)C=C[C@H]3[C@H]1CC4=CC=C5O[C@@H]1O[C@H](C(=O)O)[C@@H](O)[C@H](O)[C@H]1O

The same reaction in each source database:
- VMH MRPHN_3GLCt: Morphine 3-Glucuronide [extracellular] => Morphine 3-Glucuronide [cytosol]
- VMH MRPHN_3GLCtex: Morphine 3-Glucuronide [extracellular] => Morphine 3-Glucuronide [periplasm]
